Pathway figure: Links between lncRNAs and Hippo signalling cascade
Paper: The crosstalk between lncRNAs and the Hippo signalling pathway in cancer progression. Chao Tu, et al. Cell Prolif. 2020 Sep;53(9):e12887. PMC7507458, F2
Candidate Homo sapiens genes, from OCR of the figure and alias matching: MST1, RASSF1, UC.134, LEF1-AS1, LATS1, BDNF-AS, MIR100HG, FRMD6-AS2, GHET1, LINC00662, LINC00673, PLK4, LINC00174, LINC01048, LINC01559, LNCRNA-ATB, BCYRN1, ZFHX4-AS1, SNHG15, XIST, ZFAS1, TUG1, PCGEM1

Caption: Links between lncRNAs and Hippo signalling cascade. Numerous lncRNAs have been demonstrated to be involved in cancer progression via regulating core components of the Hippo signalling pathway
